Organism: Homo sapiens

Regulation collected from pathway and interaction resources:
AR (Androgen receptor) regulates transcription of [this gene product] [HTRIdb; PMID 20610535]
Binding partners, no direction known: CALCOCO2 [HPRD, HuRI, SPIKE; PMID 16189514, 17145710]

Intercellular roles and location: intracellular, plasma membrane

Target: CPNE7
Identifier: Q9UBL6
Protein name: Copine-7